mannosyl-oligosaccharide 1,3-1,6-alpha-mannosidase (EC 3.2.1.114): catalytic mechanism

Golgi alpha-mannosidase II (dGMII) from Drosophila melanogaster is a member of the glycosyl hydrolase family 38. It catalyses the hydrolysis of the terminal 1,3- and 1,6-linked alpha-D-mannose (Man) residues in the mannosyl-oligosaccharide Man(5)(GlcNAc)(3) producing Man(3)(GlcNAc)(3). GlcNAc stands for N-acetylglucosamine. The enzyme has a high degree of conservation of sequence among many eukaryotes. Inhibition of the human GMII may be helpful in the treatmant of breast, colon or skin cancer. GMII is involved in the N-linked glycosylation pathway which begins in the endoplasmic reticulum where an oligosaccharide is attached to an asparagine residue on a nascent polypeptide. GMII is located in the Golgi apparatus and is one of the glycosyl hydrolases involved in trimming the oligosaccharide. The active site of GMII consitsis of a ctalytic site, a holding site, and an anchor site. Initially the alpha1,6-linked mannose residue of the substrate binds in the catalytic site while the alpha1,3-linked mannose bind in the holding site. A terminal N-acetylglucosamine residue of the substrate binds in the holding site and helps orient the substrate for the hydrolysis reaction. The holding site cannot accommodate the alpha1,6-linked residue without displacing the terminal N-acetylglucosamine from the anchor site. This ensures that the alpha1,6 bond is hydrolysed before the alpha1,3 bond. In in vitro studies dGMII shows an 80-fold preference for substrates containing a nonreducing beta(1,2)-linked GlcNAc which can occupy the anchor site. It has been proposed that the conformation of the catalytic site depends on the presence of a GlcNAc residue in the anchoring site.
Reference protein: Alpha-mannosidase 2, alpha-Man-IIa (Q24451) of Drosophila melanogaster (Fruit fly)
Reaction: alpha-D-Manp-(1->3)-alpha-D-Manp-(1->2)-alpha-D-Manp (CHEBI:64167) + 2 water (CHEBI:15377) => alpha-D-mannose (CHEBI:28729) + 2 alpha-D-mannose (CHEBI:28729)

Catalytic residues:
- His153 (His90 in PDB 1qwn chain A, CATH 3.20.110.10): metal ligand
- Asp155 (Asp92 in PDB 1qwn chain A, CATH 3.20.110.10): metal ligand
- His534 (His471 in PDB 1qwn chain A, CATH 1.20.1270.50): metal ligand
- Asp267 (Asp204 in PDB 1qwn chain A, CATH 3.20.110.10): covalently attached, metal ligand, nucleofuge, nucleophile
- Asp404 (Asp341 in PDB 1qwn chain A, CATH 3.20.110.10): activator, increase nucleophilicity, proton acceptor, proton donor

Mechanism proposal 1 (rating 3 of 3): The two glycosidic bonds are hydrolysed in the same catalytic site. The bond to the alpha1,6-linked mannose residue is hydrolysed first. This is followed by a rearrangement of the substrate which results in the repositioning of the alpha1,3-linked mannose residue from the holding site into the catalytic site. The alpha1,3 bond is subsequently hydrolysed. The hydrolysis of both the alpha1,6 and the alpha1,3 bonds occurs through a double displacement mechanism. First, a covalent glycosyl-enzyme intermediate is formed by the nucleophilic attack of the Asp267 side chain on the C1 position of the substrate. Second, the covalent glycosyl-enzyme intermediate is hydrolysed and the mannose is released. As the covalent intermediate is formed the mannose residue which is attacked by the nucleophile (Asp267) adopts a 1S5 skew boat conformation. This is thought to minimise steric hindrance to the subsequent attack by the nucleophilic water and lower the energy barrier for transition state formation. The zinc ion is thought to play a number of roles within the active sight: distorts the substrate toward the transition state upon binding and stabilizes the partial charges of the tranistion state.
Step 1. Asp267 attacks C1 of the C1-C6 linkage, this causes the linkage to break. Asp404 donates a proton to the leaving group.
Step 2. Asp404 activates a water for nucleophillic attack on C1 this displaces Asp267 and the first mannose unit is released. There is then a rearrangement of the substrates in the active site with a new mannose unit being ligated to the zinc.
Step 3. The mechanism repeats for the C1-C3 linkage.
Step 4. The final mannose unit is formed.
Chemical components: intermediate terminated, overall product formed, bimolecular nucleophilic substitution, decoordination from a metal ion, coordination to a metal ion, overall reactant used, intermediate formation, proton transfer
References: Golgi -mannosidase II cleaves two sugars sequentially in the same catalytic site (PMID:18599462); Insights into the Mechanism ofDrosophila melanogasterGolgi α-Mannosidase II through the Structural Analysis of Covalent Reaction Intermediates (PMID:12960159); doi:10.1080/10242420500533242; Structure, mechanism and inhibition of Golgi α-mannosidase II. (PMID:22819743); Mutational analysis of divalent metal ion binding in the active site of class II α-mannosidase from Sulfolobus solfataricus. (PMID:25751413)
